Endoplasm. reticulum
Organism: Homo sapiens
Source: OPM, membrane

Members (7):
ATL3, BSCL2, EBP, ITPR3, PLN, SLN, STS